Pathway: CTP biosynthesis via de novo pathway
Organism: Ectopseudomonas mendocina (strain ymp) (Pseudomonas mendocina)

Class: Pyrimidine metabolism

Sub-pathway: UDP from UMP (UMPK route)
Step 1 of 1: Uridylate kinase, gene pyrH (Pmen_3051), UniProt A4XWT9, EC 2.7.4.22
  UMP + ATP = UDP + ADP [RHEA:24400]
  Regulation: Inhibited by UTP.
  Location: Cytoplasm
  Function: Catalyzes the reversible phosphorylation of UMP to UDP.
  Evidence for the pathway: by sequence model

Sub-pathway: CTP from UDP
Step 2 of 2: CTP synthase, gene pyrG (Pmen_3035), UniProt A4XWS3, EC 6.3.4.2
  UTP + L-glutamine + ATP + H2O = CTP + L-glutamate + ADP + phosphate + 2 H(+) [RHEA:26426]
  L-glutamine + H2O = L-glutamate + NH4(+) [RHEA:15889]
  UTP + NH4(+) + ATP = CTP + ADP + phosphate + 2 H(+) [RHEA:16597]
  Regulation: Allosterically activated by GTP, when glutamine is the substrate; GTP has no effect on the reaction when ammonia is the substrate. The allosteric effector GTP functions by stabilizing the protein conformation that binds the tetrahedral intermediate(s) formed during glutamine hydrolysis. Inhibited by the product CTP, via allosteric rather than competitive inhibition.
  Evidence for the pathway: by sequence model
